Reaction: 5-Phospho-alpha-D-ribose 1-diphosphate + 5-Fluoroorotate <-> Diphosphate + 5-Fluoro-orotidine 5'-phosphate (SABIO-RK)

Saccharomyces cerevisiae: orotate phosphoribosyltransferase (EC 2.4.2.10). Source: Studies of the kinetic mechanism of orotate phosphoribosyltransferase from yeast (PMID 218950).
  - 5-Phospho-alpha-D-ribose 1-diphosphate + 5-Fluoroorotate => 5-Fluoro-orotidine 5'-phosphate + Diphosphate; rate law Ping Pong Bi Bi; pH 8, 25 °C; concentration(unknown compound) 0.0002 mg/ml, concentration(5-Fluoroorotate) 1.5e-05 to 0.0003 M, Km(5-Fluoroorotate) 2.7e-05 ± 5e-06 M, Km(5-Phospho-alpha-D-ribose 1-diphosphate) 3.7e-05 ± 7e-06 M, Vmax 0.000475 mol s^-1 g^-1, concentration(5-Phospho-alpha-D-ribose 1-diphosphate) 2e-05 to 0.0001 M
  - 5-Fluoroorotate + 5-Phospho-alpha-D-ribose 1-diphosphate => 5-Fluoro-orotidine 5'-phosphate + Diphosphate; inhibited by Phosphate; rate law Competitive inhibition; pH 8, 25 °C; Ki(Phosphate) 0.4 ± 0.05 M
  - 5-Fluoroorotate + 5-Phospho-alpha-D-ribose 1-diphosphate => 5-Fluoro-orotidine 5'-phosphate + Diphosphate; inhibited by Ribose 5-phosphate; rate law Competitive inhibition; pH 8, 25 °C; Ki(Ribose 5-phosphate) 0.005 ± 0.002 M
  - 5-Fluoroorotate + 5-Phospho-alpha-D-ribose 1-diphosphate => Diphosphate + 5-Fluoro-orotidine 5'-phosphate; inhibited by Erythrose-4-phosphate; rate law Competitive inhibition; pH 8, 25 °C; Ki(Erythrose-4-phosphate) 0.004 ± 0.001 M
  - 5-Phospho-alpha-D-ribose 1-diphosphate + 5-Fluoroorotate => Diphosphate + 5-Fluoro-orotidine 5'-phosphate; inhibited by Arabinose 5-phosphate; rate law Competitive inhibition; pH 8, 25 °C; Ki(Arabinose 5-phosphate) 0.4 ± 0.05 M
  - 5-Phospho-alpha-D-ribose 1-diphosphate + 5-Fluoroorotate => Diphosphate + 5-Fluoro-orotidine 5'-phosphate; inhibited by Fructose 1-phosphate; rate law Competitive inhibition; pH 8, 25 °C; Ki(Fructose 1-phosphate) 0.02 ± 0.005 M
  - 5-Fluoroorotate + 5-Phospho-alpha-D-ribose 1-diphosphate => Diphosphate + 5-Fluoro-orotidine 5'-phosphate; inhibited by Fructose 6-phosphate; rate law Competitive inhibition; pH 8, 25 °C; Ki(Fructose 6-phosphate) 0.008 ± 0.001 M
  - 5-Phospho-alpha-D-ribose 1-diphosphate + 5-Fluoroorotate => 5-Fluoro-orotidine 5'-phosphate + Diphosphate; rate law Product inhibition; pH 8, 25 °C; Km(5-Phospho-alpha-D-ribose 1-diphosphate) 3.7e-05 ± 7e-06 M, Vmax 0.000475 mol s^-1 g^-1, Ki(Diphosphate) 7e-05 ± 2e-05 M, Km(5-Fluoroorotate) 2.7e-05 ± 5e-06 M, concentration(unknown compound) 0.0002 mg/ml
  - Diphosphate + 5-Fluoro-orotidine 5'-phosphate => 5-Phospho-alpha-D-ribose 1-diphosphate + 5-Fluoroorotate; rate law Product inhibition; pH 8, 25 °C; Ki(5-Fluoroorotate) 3.5e-05 ± 1e-05 M, concentration(unknown compound) 0.0002 mg/ml